MFS transporter, DHA2 family, multidrug resistance protein
KEGG ortholog K22134
Symbol: MFS, GLIA

Functional classification
- KEGG Orthology (KO) > Brite Hierarchies > Protein families: signaling and cellular processes > Transporters
- Transporters > Major facilitator superfamily (MFS) > Drug transporters > Drug:H+ antiporter-2 (14 spanner) (DHA2) family

Cross-references
- COG: COG2814
- TC: 2.A.1.3.65 2.A.1.3.68 2.A.1.3.73 2.A.1.3.79 2.A.1.3.83

References
- Gardiner DM et al. The ABC transporter gene in the sirodesmin biosynthetic gene cluster of Leptosphaeria maculans is not essential for sirodesmin production but facilitates self-protection. Fungal Genet Biol 42:257-63 (2005) doi:10.1016/j.fgb.2004.12.001
- Xu X et al. Role of a major facilitator superfamily transporter in adaptation capacity of Penicillium funiculosum under extreme acidic stress. Fungal Genet Biol 69:75-83 (2014) doi:10.1016/j.fgb.2014.06.002
- Roohparvar R et al. MgMfs1, a major facilitator superfamily transporter from the fungal wheat pathogen Mycosphaerella graminicola, is a strong protectant against natural toxic  compounds and fungicides. Fungal Genet Biol 44:378-88 (2007) doi:10.1016/j.fgb.2006.09.007
- Lin HC et al. A Major Facilitator Superfamily Transporter Regulated by the Stress-Responsive Transcription Factor Yap1 Is Required for Resistance to Fungicides, Xenobiotics,  and Oxidants and Full Virulence in Alternaria alternata. Front Microbiol 9:2229 (2018) doi:10.3389/fmicb.2018.02229
- Yu J et al. Completed sequence of aflatoxin pathway gene cluster in Aspergillus parasiticus. FEBS Lett 564:126-30 (2004) doi:10.1016/S0014-5793(04)00327-8
- Liu M et al. Isolation and functional analysis of Thmfs1, the first major facilitator superfamily transporter from the biocontrol fungus Trichoderma harzianum. Biotechnol Lett 34:1857-62 (2012) doi:10.1007/s10529-012-0972-x
- Hayashi K et al. Bcmfs1, a novel major facilitator superfamily transporter from Botrytis cinerea, provides tolerance towards the natural toxic compounds camptothecin and  cercosporin and towards fungicides. Appl Environ Microbiol 68:4996-5004 (2002) doi:10.1128/AEM.68.10.4996-5004.2002
